Participants:
- o-quinone methide [ortho-quinone methide]: CHEBI:188927; formula C10H10O3, charge 0; SMILES C=C1C(=O)C(C)=CC(C(C)=O)=C1O
- methanol: CHEBI:17790; formula CH4O, charge 0; SMILES CO
- hydroxyclavatol methyl ether: CHEBI:188928; formula C11H14O4, charge 0; SMILES COCc1c(O)c(C)cc(C(C)=O)c1O
Reaction SMILES (left to right): C=C1C(=O)C(C)=CC(C(C)=O)=C1O.CO>>COCC1=C(O)C(C)=CC(C(C)=O)=C1O
Status: approved, chemically balanced.

Literature: PMID:30811183

These participants make up RHEA:70087: o-quinone methide + methanol = hydroxyclavatol methyl ether
Comment: This reaction can occur spontaneously.
